carboxymethyluridine(34) in tRNA (cpd41981) in ModelSEED biochemistry

Formed in:
- H2O + S-Adenosyl-L-methionine + Acetyl-CoA + uridine(34) in tRNA <=> CoA + L-Methionine + 2 H+ + 5'-Deoxyadenosine + carboxymethyluridine(34) in tRNA (rxn54973)
Consumed in:
- S-Adenosyl-L-methionine + carboxymethyluridine(34) in tRNA <=> S-Adenosyl-homocysteine + 5-(2-methoxy-2-oxoethyl)uridine(34) in tRNA (rxn51679)